# cis-4-hydroxy-D-proline:oxygen oxidoreductase (deaminating)
KEGG reaction R04221

Equation
cis-4-Hydroxy-D-proline + Oxygen <=> 1-Pyrroline-4-hydroxy-2-carboxylate + Hydrogen peroxide

Compounds
- Oxygen (C00007, O2)
- Hydrogen peroxide (C00027, H2O2)
- cis-4-Hydroxy-D-proline (C03440, C5H9NO3)
- 1-Pyrroline-4-hydroxy-2-carboxylate (C04282, C5H7NO3)

Substrate-product pairs
- cis-4-Hydroxy-D-proline / 1-Pyrroline-4-hydroxy-2-carboxylate (RC00135)
- Oxygen / Hydrogen peroxide (RC02755)

Pathways
- D-Amino acid metabolism (map00470)
- Metabolic pathways (map01100)

Enzymes
- D-amino-acid oxidase (EC 1.4.3.3)

Orthologs
- D-amino-acid oxidase (DAO, aao, K00273): human DAO
